Fragaria vesca homolog of a (Z)-3:(E)-2-hexenal isomerase in the development of green-leafy fruit aroma
The role of Fragaria vesca homolog of a (Z)-3:(E)-2-hexenal isomerase in the development of green-leafy fruit aroma. Rong Zhang, et al. Hortic Res. 2025 Oct;12(10). PMC12528648, F1

Biosynthetic pathway of Linoleic acid and accumulation of the GLV in strawberry samples A) (Z)-3-hexenal, B) (E)-2-hexenal, C) (Z)-3-hexenyl acetate, and D) (E)-2-hexenyl acetate in RV and LG5 introgression lines, determined as ng/g of fresh weight in red ripe berries. Three biological replicates for all genotypes were independently analysed on the same day they were prepared
